Organism: Lactococcus lactis subsp. cremoris (strain SK11)

Sub-pathway: D-glyceraldehyde 3-phosphate and acetaldehyde from 2-deoxy-alpha-D-ribose 1-phosphate
Step 1 of 2: Phosphopentomutase, gene deoB (LACR_1001), UniProt Q02ZT2, EC 5.4.2.7
  2-deoxy-alpha-D-ribose 1-phosphate = 2-deoxy-D-ribose 5-phosphate [RHEA:27658]
  alpha-D-ribose 1-phosphate = D-ribose 5-phosphate [RHEA:18793]
  Cofactors: Mn(2+)
  Location: Cytoplasm
  Evidence for the pathway: by sequence model
Step 2 of 2: Deoxyribose-phosphate aldolase, gene deoC (LACR_1529), UniProt Q02YD6, EC 4.1.2.4
  2-deoxy-D-ribose 5-phosphate = D-glyceraldehyde 3-phosphate + acetaldehyde [RHEA:12821]
  Location: Cytoplasm
  Evidence for the pathway: by sequence model

Pathway: 2-deoxy-D-ribose 1-phosphate degradation (carbohydrate degradation) in Lactococcus lactis subsp. cremoris (strain SK11).
